Pathway figure: STRING connectivity network analysis identified protein–protein interactions between CUL2, EGLN1, RBX1, LDHA, TFRC, and PFKL.
Paper: Differential methylation and expression of genes in the hypoxia-inducible factor 1 signaling pathway are associated with paclitaxel-induced peripheral neuropathy in breast cancer survivors and with preclinical models of chemotherapy-induced neuropathic pain. Kord M Kober, et al. Mol Pain. 2020;16:1744806920936502. PMC7322824, F1
Possible Homo sapiens genes, matched automatically to the figure's text: CUL2, RBX1, EGLN1, MKNK1, MAP2K2, LDHA, TERC, PFKL

Caption: STRING connectivity network analysis identified protein–protein interactions between cullin 2 (CUL2), egl-9 family hypoxia-inducible factor 1 (EGLN1), ring-box 1 (RBX1), lactate dehydrogenase A (LDHA), transferrin receptor (TFRC), and phosphofructokinase, liver type (PFKL). Nodes represent all proteins produced by a single protein coding gene locus. Edges represent specific or meaningful associations. Known or predicted 3D structures are presented within the nodes. Color of the edges connecting the nodes represents the types of evidence supporting the connections: predicted gene neighborhood (green), predicted gene fusions (red), known interactions from experimental evidence (pink), co-expression (black), and text-mining (green).
